Ascorbate radical (cpd00766) in ModelSEED biochemistry

formula C6H5O6, charge -2, mass 173.0; SMILES [O]C1C(=O)C(=O)O[C@@H]1[C@@H](O)CO; InChIKey PIECNOFUNCLXPG-IGCYCDGOSA-N

Synonyms: Monodehydroascorbate; Monodehydroascorbate radical; Semidehydroascorbic acid; [(2R)-2-(1,2-dihydroxyethyl)-4-oxido-5-oxo-2,5-dihydrofuran-3-yl]oxidanyl; ascorbyl radical; monodehydro-L-ascorbate radical; monodehydroascorbate; monodehydroascorbate anion

KEGG C01041; MetaCyc CPD-318; ChEBI 59513

Formed in:
- L-Ascorbate + Ferricytochrome b5 <=> Ascorbate radical + Ferrocytochrome b5 (rxn06324, EC 1.10.2.1)
- 2 L-Ascorbate + A <=> 2 Ascorbate radical + AH2 (rxn14195, EC 1.14.-.-)
- H2O2 + 2 L-Ascorbate => 2 H2O + 2 H+ + 2 Ascorbate radical (rxn16382, EC 1.11.1.11)
- L-Ascorbate + Fe+3 <=> 2 H+ + Ascorbate radical + Fe+2 (rxn16587, EC 1.16.5.1)
- L-Ascorbate + FERRICYTOCHROME-B5 <=> 2 H+ + Ascorbate radical + FERROCYTOCHROME-B5 (rxn16998, EC 1.10.2.1)
- L-Ascorbate + H+ + Acceptor <=> Ascorbate radical + Donor-H2 (rxn21281)
- O2 + 4 L-Ascorbate => 2 H2O + 4 H+ + 4 Ascorbate radical (rxn23860, EC 1.10.3.3)
- L-Ascorbate [inside] + Fe+3 [outside] <=> 2 H+ [inside] + Ascorbate radical [inside] + Fe+2 [outside] (rxn27371, EC 1.16.5.1, 7.2.1.d)
- O2 + L-Ascorbate + 2 H+ => 2 H2O + Ascorbate radical (rxn32278, EC 1.10.3.3)
- O2 + 2 L-Ascorbate => 2 H2O + 2 Ascorbate radical (rxn38371, EC 1.10.3.3)
- 2 L-Ascorbate + 2 H+ + Acceptor <=> 2 Ascorbate radical + Donor-H2 (rxn42533)
- L-Ascorbate + H+ => 2 Ascorbate radical (rxn46957)
- O2 + 2 L-Ascorbate + Dopamine => H2O + 2 H+ + Arterenol + 2 Ascorbate radical (rxn49258)
- O2 + 2 L-Ascorbate + a [peptide]-C-terminal glycine <=> H2O + 2 Ascorbate radical + a [peptide]-C-terminal (2S)-2-hydroxyglycine (rxn49412)
- O2 + 2 L-Ascorbate + N-dodecanoylglycine => H2O + 2 H+ + 2 Ascorbate radical + N-dodecanoyl-(2S)-hydroxyglycine (rxn54491)
- O2 + 2 L-Ascorbate + N-tetradecanoylglycine => H2O + 2 H+ + 2 Ascorbate radical + N-tetradecanoyl-(2S)-hydroxyglycine (rxn54492)
- O2 + 2 L-Ascorbate + N-(9Z,12Z,15Z)-octadecatrienoylglycine => H2O + 2 H+ + 2 Ascorbate radical + N-(9Z,12Z,15Z)-octadecatrienoyl-(2S)-hydroxyglycine (rxn54493)
- O2 + 2 L-Ascorbate + N-(9Z-octadecenoyl)glycine => H2O + 2 H+ + 2 Ascorbate radical + N-(9Z-octadecenoyl)-(2S)-hydroxyglycine (rxn54505)
- O2 + 2 L-Ascorbate + N-decanoylglycine => H2O + 2 H+ + 2 Ascorbate radical + N-decanoyl-(2S)-hydroxyglycine (rxn54507)
- O2 + 2 L-Ascorbate + N-octanoylglycine => H2O + 2 H+ + 2 Ascorbate radical + N-octanoyl-(2S)-hydroxyglycine (rxn54508)
- O2 + 2 L-Ascorbate + an N-acylglycine <=> H2O + H+ + 2 Ascorbate radical + an N-acyl-(2S)-hydroxyglycine (rxn54640)
- L-Ascorbate [inside] + Ascorbate radical [outside] <=> L-Ascorbate [outside] + Ascorbate radical [inside] (rxn56104)
- 2 L-Ascorbate + NAD-P-OR-NOP <=> 3 H+ + 2 Ascorbate radical + NADH-P-OR-NOP (rxn57087)
- O2 + 2 L-Ascorbate + Dextroamphetamine => H2O + 2 H+ + 2 Ascorbate radical + (-)-Norephedrine (rxn57966)
- O2 + 2 L-Ascorbate + 4-hydroxyamphetamine => H2O + 2 H+ + 2 Ascorbate radical + 4-hydroxynorephedrine (rxn60480)
- O2 + 2 L-Ascorbate + Peptide-C-terminal-Glycines <=> H2O + 2 H+ + 2 Ascorbate radical + CPD-8528 (rxn60496)
Consumed in:
- NADH + 3 H+ + 2 Ascorbate radical => NAD + 2 L-Ascorbate (rxn00071, EC 1.6.5.4)
- 2 H+ + Ascorbate radical => L-Ascorbate (rxn00447, EC 1.14.-.-)
- 3 H+ + 2 Ascorbate radical => L-Ascorbate + Dehydroascorbate (rxn02280, EC 1.11.1.11)
- Ascorbate radical + A <=> Dehydroascorbate + AH2 (rxn06337)
- 2 Ascorbate radical + A <=> 2 Dehydroascorbate + AH2 (rxn14128)
- NADPH + 3 H+ + 2 Ascorbate radical => NADP + 2 L-Ascorbate (rxn23859, EC 1.6.5.-, 1.6.5.4)
- 2 Ascorbate radical => H2O2 + 2 L-Ascorbate (rxn30819)
- Ascorbate radical => O2 + L-Ascorbate (rxn30820)
- NADH [inside] + 3 H+ [inside] + 2 Ascorbate radical [outside] => NAD [inside] + 2 L-Ascorbate [outside] (rxn31204, EC 1.6.5.4)
- NADH + H+ + Ascorbate radical => NAD + L-Ascorbate (rxn31387)
- 2 H+ + Ascorbate radical + e- <=> L-Ascorbate (rxn43062)
- 3 H+ + 2 Ascorbate radical => L-Ascorbate + L-dehydroascorbate (rxn49942)
- 2 H+ [inside] + Ascorbate radical [inside] + Cu(I) [outside] => Cu2+ [outside] + L-Ascorbate [inside] (rxn56135)
- Ascorbate radical [inside] + e- [outside] <=> L-Ascorbate [inside] (rxn59225)